MNXR135240: Alkanal,reduced-FMN:oxygen oxidoreductase (1-hydroxylating, luminescing)

Reaction: FMNH2 + an aldehyde + O2 = FMN + hn + Carboxylic acid + H2O
Not balanced or not checked.
Compounds:
- FMNH2 (MNXM1107623; chebi:57618), C17H21N4O9P, charge -2, SMILES CC1=C(C)C=C2C(=C1)NC1=C(NC(=O)NC1=O)N2C[C@H](O)[C@H](O)[C@H](O)COP(=O)([O-])[O-]
- an aldehyde (MNXM277; chebi:17478), CHO*, charge 0, SMILES [*]C=O
- O2 (MNXM735438; chebi:15379), O2, charge 0, SMILES O=O
- FMN (MNXM1364147; chebi:17621), C17H21N4O9P, charge 0, SMILES CC1=C(C)C=C2C(=C1)N=C1C(=O)NC(=O)N=C1N2C[C@H](O)[C@H](O)[C@H](O)COP(=O)(O)O
- hn (MNXM162292; keggC:C00205)
- Carboxylic acid (MNXM739620; seedM:cpd00049), CHO2*, charge 0, SMILES [*]C(=O)O[H]
- H2O (WATER; mnx:WATER), H2O, charge 0, SMILES [H]O[H]
EC numbers: 1.14.14.3 (bacterial luciferase)

The same reaction in each source database:
- ModelSEED rxn06408 (Alkanal,reduced-FMN:oxygen oxidoreductase (1-hydroxylating, luminescing); Alkanal,reduced-FMN:oxygen oxidoreductase (1-hydroxylating,; R03536; luminescing)): O2 + FMNH2 + RCHO = H2O + Carboxylic acid + FMN + H+ + hn
